DZIP3
Type: protein
Organism: Homo sapiens
Identifier: Q86Y13
Protein name: E3 ubiquitin-protein ligase DZIP3

Curated causal relations that act on it:
- HOTAIR (non-coding RNA) up-regulates the activity of DZIP3 by binding.
  Evidence (PMID 24326307; Homo sapiens, HeLa cell): HOTAIR associates with E3 ubiquitin ligases bearing RNA-binding domains, Dzip3 and Mex3b, as well as with their respective ubiquitination substrates, Ataxin-1 and Snurportin-1. In this manner, HOTAIR facilitates the ubiquitination of Ataxin-1 by Dzip3 and Snurportin-1 by Mex3b in cells and in vitro, and accelerates their degradation.
- Ub:E2 (complex: E2 conjugating enzyme, Ubiquitin) up-regulates the activity of DZIP3 by ubiquitination.
  Evidence (PMID 34199813; Homo sapiens): The ubiquitination process is mediated sequentially by three classes of enzymes consisting of a Ub-activating enzyme E1, a Ub-conjugating enzyme E2, and a Ub ligase E3. Ub is first activated by E1 in an adenosine 5′-triphosphate (ATP)-dependent manner t